GMP biosynthesis in Streptococcus pneumoniae (strain CGSP14)

Class: Purine metabolism

Sub-pathway: GMP from XMP (L-Gln route)
Step 1 of 1: GMP synthase [glutamine-hydrolyzing], gene guaA (SPCG_1433), UniProt B2IQR1, EC 6.3.5.2
  XMP + L-glutamine + ATP + H2O = GMP + L-glutamate + AMP + diphosphate + 2 H(+) [RHEA:11680]
  Evidence for the pathway: by sequence model
